Asah1, N-acylsphingosine amidohydrolase (acid ceramidase) 1 (Rattus norvegicus)

Lipid-related gene in the LIPID MAPS Proteome Database (LMP012813). Gene ID 84431. UniProt Q6P7S1.

Synonyms: Asah;
Alternate names: acid ceramidase; AC; ACDase; acid CDase; acylsphingosine deacylase; N-acylsphingosine amidohydrolase 1;
Map Location: 16q12.1
EC Number: 3.5.1.23
Catalytic Activity: N-acylsphingosine + H(2)O = a carboxylate + sphingosine.
Function: Hydrolyzes the sphingolipid ceramide into sphingosine and free fatty acid
Similarity: Belongs to the acid ceramidase family
Subcellular Location: Lysosome .
Subunit: Heterodimer of one alpha and one beta subunit
KEGG pathways: Lysosome; Metabolic pathways; Sphingolipid metabolism; Sphingosine biosynthesis
Reactome pathways: Glycosphingolipid metabolism; Metabolism; Metabolism of lipids and lipoproteins; Sphingolipid metabolism
GO function: ceramidase activity (IEA)
GO process: lipid metabolic process (IEA); lung development (IDA); response to organic substance (IDA)
GO component: extracellular vesicular exosome (IEA); lysosome (IEA)
Domains: Acid ceramidase, N-terminal; Acid_ceramidase-like; Choloylglycine hydrolase/NAAA C-terminal